MNXR174009: [ribulose-bisphosphate carboxylase]-lysine N-methyltransferase

Reaction: S-adenosyl-L-homocysteine + RubisCO-N6-methyl-L-lysine = S-adenosyl-L-methionine + RubosCO-lysine
Not balanced or not checked.
Compounds:
- S-adenosyl-L-homocysteine (MNXM1102167; chebi:57856), C14H20N6O5S, charge 0, SMILES NC1=NC=NC2=C1N=CN2[C@@H]1O[C@H](CSCC[C@H]([NH3+])C(=O)[O-])[C@@H](O)[C@H]1O
- RubisCO-N6-methyl-L-lysine (MNXM681223; seedM:cpd28120)
- S-adenosyl-L-methionine (MNXM1363767; chebi:59789), C15H23N6O5S, charge 1, SMILES C[S+](CC[C@H]([NH3+])C(=O)[O-])C[C@H]1O[C@@H](N2C=NC3=C2N=CN=C3N)[C@H](O)[C@@H]1O
- RubosCO-lysine (MNXM681224; seedM:cpd28121)
EC numbers: 2.1.1.127 ([ribulose-bisphosphate carboxylase]-lysine N-methyltransferase)

The same reaction in each source database:
- ModelSEED rxn17410 ([ribulose-bisphosphate carboxylase]-lysine N-methyltransferase; 2.1.1.127-RXN.c; S-adenosyl-L-methionine:[3-phospho-D-glycerate-carboxy-lyase (dimerizing)]-lysine 6-N-methyltransferase; S-adenosyl-L-methionine:[3-phospho-D-glycerate-carboxy-lyase (dimerizing)]-lysine N6-methyltransferase; ribulose-1,5-bisphosphate carboxylase/oxygenase large subunit epsilonN-methyltransferase; ribulose-bisphosphate-carboxylase/oxygenase N-methyltransferase; rubisco methyltransferase): S-Adenosyl-L-methionine + RubosCO-lysine = S-Adenosyl-homocysteine + RubisCO-N6-methyl-L-lysine
- ModelSEED rxn27500 (2.1.1.127-RXN.d; S-adenosyl-L-methionine:[3-phospho-D-glycerate-carboxy-lyase (dimerizing)]-lysine 6-N-methyltransferase; S-adenosyl-L-methionine:[3-phospho-D-glycerate-carboxy-lyase (dimerizing)]-lysine N6-methyltransferase; [ribulose-bisphosphate carboxylase]-lysine N-methyltransferase; ribulose-1,5-bisphosphate carboxylase/oxygenase large subunit epsilonN-methyltransferase; ribulose-bisphosphate-carboxylase/oxygenase N-methyltransferase; rubisco methyltransferase): S-Adenosyl-L-methionine + RubosCO-lysine = S-Adenosyl-homocysteine + RubisCO-N6-methyl-L-lysine
